EC 4.1.1.88: biotin-independent malonate decarboxylase (BRENDA)
Reaction: malonate + H+ = acetate + CO2
Class: Lyases > Carbon-carbon lyases > Carboxy-lyases
Synonyms: malonate decarboxylase, malonate decarboxylase (without biotin)

Protein in Acinetobacter calcoaceticus: studied in [Handa 1999, Koo 1999]; mdcA (O54414), mdcB (O54416), mdcC (O54417), mdcC (O54415) [Koo 1997]; grown on malonate [Byun 1997]; growth on malonate [Kim 1994]
Reaction and mechanism in Acinetobacter calcoaceticus: malonate + H+ + Na+[side 1] = acetate + CO2 + Na+[side 2] (reaction proceeds with retention of configuration) [Handa 1999]; malonate + H+ + Na+[side 1] = acetate + CO2 + Na+[side 2] (malonate decarboxylation proceeds by a catalytic cycle in which the acetyl group on the active enzyme is displaced by malonate, which binds covalently to a thiol group on the enzyme and is subsequently decarboxylated) [Kim 1994]
Substrates and products in Acinetobacter calcoaceticus: malonate + H+ -> acetate + CO2 [Koo 1999, Byun 1997]; 2-ethylmalonate + H+ -> butanoate + CO2 (0.8% of the activity with malonate) [Kim 1994]; 2-methylmalonate + H+ -> propionate + CO2 (24% of the activity with malonate) [Kim 1994]; glutarate + H+ -> butanoate + CO2 (1.1% of the activity with malonate) [Kim 1994]; malonate + H+ -> acetate + CO2 (enzyme is highly specific for malonate) [Kim 1994]; oxalate + H+ -> CO2 (1.1% of the activity with malonate) [Kim 1994]
Cofactors in Acinetobacter calcoaceticus: the prosthetic group of the acyl carrier protein is carboxymethylated 2'-(5''-phosphoribosyl)-3'-dephospho-CoA [Koo 1999]; the alpha subunit contains a biotin prosthetic group which does not seem to be directly related to malonate decarboxylation [Kim 1994]
Inhibitors (-) in Acinetobacter calcoaceticus: 5,5'-dithio-bis(2-nitrobenzoic acid) (0.5 mM, 1.5% residual activity) [Byun 1997]; Bromoacetate (0.5 mM, 0.9% residual activity) [Byun 1997]; diethyldicarbonate (1 mM, 91% residual activity) [Byun 1997]; iodoacetamide (0.5 mM, 58% residual activity) [Byun 1997]; N-Acetylimidazole (1 mM, 95% residual activity) [Byun 1997]; N-ethylmaleimide (0.5 mM, 0.1% residual activity) [Byun 1997]; pyridoxal 5'phosphate (1 mM, 82% residual activity) [Byun 1997]; 2-Nitro-5-thiocyanobenzoic acid (0.64 mM, 2.1% residual activity) [Kim 1994]; 5,5'-dithio-bis(2-nitrobenzoic acid) (0.5 mM, 14.5% residual activity) [Kim 1994]; iodoacetamide (1 mM, 58% residual activity) [Kim 1994]; N-ethylmaleimide (1 mM, 1% residual activity) [Kim 1994]; Sodium borohydride (inactivation) [Kim 1994]
KM in Acinetobacter calcoaceticus: 0.11 mM for malonate (apo-enzyme in presence of acetyl-CoA) [Koo 1999]; 0.16 mM for malonate (subunit beta in presence of acetyl-CoA) [Koo 1999]; 0.16 mM for malonate (subunits beta/gamma in presence of acetyl-CoA) [Koo 1999]; 3.23 mM for malonate (apo-enzyme in presence of acetyl-CoA) [Koo 1999]; 1.4 mM for malonate (pH 6.8, 30°C) [Kim 1994]
Specific activity in Acinetobacter calcoaceticus: the alpha subunit shows CoA-transferase activity with specific activity of 39.03 U/mg [Koo 1999]; 10.02 µmol/min/mg (30°C) [Byun 1997]
Localisation in Acinetobacter calcoaceticus: periplasm [Kim 1994]
Post-translational modification in Acinetobacter calcoaceticus: the delta subunit of the active form of enzyme is acetylated, the acetyl group may form a thioester bond with the thiol group of the prosthetic group [Byun 1997]
Variants in Acinetobacter calcoaceticus: expression of gene cluster containing subunits alpha, beta, gamma, delta in Escherichia coli, no enzymatic activity [Koo 1997]
Subunits in Acinetobacter calcoaceticus: mdcA gene encodes the alpha subunit carrying acyl carrier protein transferase activity. The mdcD gene encodes the delta subunit, the acyl carrier protein. mdcB encodes the beta subunit, the catalytic subunit of decarboxylation of malonate. The mdcC gene encodes the gamma subunit involved in decarboxylation of the malonyl-S-acyl carrier protein [Koo 1997]; enzyme complex is formed by subunits alpha, beta, gamma, delta. The mdcA gene product, the alpha subunit, is malonate/acetyl-CoA transferase and the mdcD gene product, the beta subunit, is malonyl-CoA decarboxylase. The mdcE gene product, the gamma subunit, may play a role in subunit interaction to form a stable complex or as a codecarboxylase. The mdcC gene product, the delta subunit, is an acyl-carrier protein [Koo 1999]; multimer (2 * 65000, alpha subunit, 1 * 32000, beta subunit, 1 * 25000, gamma subunit, 1 * 11000, delta subunit) [Byun 1997]; multimer (2 * 65000, alpha subunit, 1 * 32000, beta subunit, 1 * 25000, gamma subunit) [Kim 1994]
Molecular weight in Acinetobacter calcoaceticus: 11000 Da (2 * 65000, alpha subunit, 1 * 32000, beta subunit, 1 * 25000, gamma subunit, 1 * 11000, delta subunit) [Byun 1997]; 25000 Da (2 * 65000, alpha subunit, 1 * 32000, beta subunit, 1 * 25000, gamma subunit, 1 * 11000, delta subunit) [Byun 1997]; 32000 Da (2 * 65000, alpha subunit, 1 * 32000, beta subunit, 1 * 25000, gamma subunit, 1 * 11000, delta subunit) [Byun 1997]; 65000 Da (2 * 65000, alpha subunit, 1 * 32000, beta subunit, 1 * 25000, gamma subunit, 1 * 11000, delta subunit) [Byun 1997]; 185000 Da (gel filtration) [Byun 1997, Kim 1994]; 25000 Da (2 * 65000, alpha subunit, 1 * 32000, beta subunit, 1 * 25000, gamma subunit) [Kim 1994]; 32000 Da (2 * 65000, alpha subunit, 1 * 32000, beta subunit, 1 * 25000, gamma subunit) [Kim 1994]; 65000 Da (2 * 65000, alpha subunit, 1 * 32000, beta subunit, 1 * 25000, gamma subunit) [Kim 1994]; 180000 Da (PAGE) [Kim 1994]
pH optimum in Acinetobacter calcoaceticus: 6.8 [Kim 1994]
pI in Acinetobacter calcoaceticus: 6.4 (isoelectric focusing) [Kim 1994]
Stability in Acinetobacter calcoaceticus: enzyme is sensitive to repeated freezing and thawing [Kim 1994]
Storage in Acinetobacter calcoaceticus: -20°C, stable for several months [Kim 1994]; 4°C, deacetylated enzyme, full reactivation by addition of malonyl-CoA during 2 months storage [Kim 1994]
Cloning in Acinetobacter calcoaceticus: expression of gene cluster in Escherichia coli, no enzymatic activity [Koo 1997]; expression in Escherichia coli [Koo 1999]
Renaturation in Acinetobacter calcoaceticus: reactivation of deacetyl malonate decarboxylase with malonyl-CoA, acetyl-CoA or methylmalonyl-CoA to more than 80% of initial activity [Byun 1997]; reactivation of deacetylated enzyme by incubation with acetic anhydride or malonyl-CoA [Kim 1994]

Protein in Pseudomonas fluorescens: studied in [Handa 1999]; grown on malonate [Byun 1997]
Reaction and mechanism in Pseudomonas fluorescens: malonate + H+ + Na+[side 1] = acetate + CO2 + Na+[side 2] (reaction proceeds with retention of configuration) [Handa 1999]
Substrates and products in Pseudomonas fluorescens: malonate + H+ -> acetate + CO2 [Byun 1997]
Activators (+) in Pseudomonas fluorescens: diethyldicarbonate (1 mM, 114% of initial activity) [Byun 1997]; N-Acetylimidazole (1 mM, 117% of initial activity) [Byun 1997]; pyridoxal 5'phosphate (1 mM, 112% of initial activity) [Byun 1997]
Inhibitors (-) in Pseudomonas fluorescens: Bromoacetate (0.5 mM, 0.1% residual activity; 0.5 mM, 0.4% residual activity) [Byun 1997]; diethyldicarbonate (1 mM, 88% residual activity) [Byun 1997]; N-Acetylimidazole (1 mM, 95% residual activity) [Byun 1997]; N-ethylmaleimide (0.5 mM, 0.2% residual activity) [Byun 1997]; pyridoxal 5'phosphate (1 mM, 92% residual activity) [Byun 1997]
Specific activity in Pseudomonas fluorescens: 4.48 µmol/min/mg (30°C) [Byun 1997]
Post-translational modification in Pseudomonas fluorescens: the delta subunit of the active form of enzyme is acetylated, the acetyl group may form a thioester bond with the thiol group of the prosthetic group [Byun 1997]
Subunits in Pseudomonas fluorescens: multimer (2 * 65000, alpha subunit, 1 * 33000, beta subunit, 1 * 30000, gamma subunit, 1 * 11000, delta subunit) [Byun 1997]
Molecular weight in Pseudomonas fluorescens: 11000 Da (2 * 65000, alpha subunit, 1 * 33000, beta subunit, 1 * 30000, gamma subunit, 1 * 11000, delta subunit) [Byun 1997]; 30000 Da (2 * 65000, alpha subunit, 1 * 33000, beta subunit, 1 * 30000, gamma subunit, 1 * 11000, delta subunit) [Byun 1997]; 33000 Da (2 * 65000, alpha subunit, 1 * 33000, beta subunit, 1 * 30000, gamma subunit, 1 * 11000, delta subunit) [Byun 1997]; 65000 Da (2 * 65000, alpha subunit, 1 * 33000, beta subunit, 1 * 30000, gamma subunit, 1 * 11000, delta subunit) [Byun 1997]; 185000 Da (gel filtration) [Byun 1997]
Renaturation in Pseudomonas fluorescens: reactivation of deacetyl malonate decarboxylase with malonyl-CoA to 100%, with acetyl-CoA or methylmalonyl-CoA to about 50% of initial activity, respectively [Byun 1997]; reactivation of deacetyl malonate decarboxylase with malonyl-CoA, acetyl-CoA or methylmalonyl-CoA to more than 80% of initial activity [Byun 1997]

Protein in Klebsiella pneumoniae: studied in [Hoenke 2000, Schmid 1996]; enzyme is encoded by a gene cluster consisting of the eight consecutive genes mdcABCDEFCH and the divergently oriented mdcR gene. The mdcA, C, D and E genes encode subunits alpha, beta, gamma and delta of malonate decarboxylase. MdcA represents the ACP-transferase and that MdcD and E together probably function as malonyl-S-acyl carrier protein decarboxylase. MdcC is the (apo) acyl carrier protein subunit. MdcB and MdcG are involved in the synthesis and attachment of the prosthetic group. MdcH is probably involved in the initial activation of the enzyme by malonylation. MdcF is a membrane protein that could function as a malonate carrier [Hoenke 1997]
Reaction and mechanism in Klebsiella pneumoniae: malonate + H+ + Na+[side 1] = acetate + CO2 + Na+[side 2] (malonate decarboxylation proceeds in two steps: the acetyl residue on the acyl carrier protein is first replaced by a malonyl residue which subsequently undergoes decarboxylation thereby regenerating the acetyl-S-acyl carrier protein) [Schmid 1996]
Cofactors in Klebsiella pneumoniae: subunit acyl carrier protein contains a 2'-(5''-phosphoribosyl)-3'-dephospho-CoA prosthetic group attached via a phosphodiester to residue S25. Formation of this phosphodiester bond is catalyzed by a phosphoribosyl-dephospho-coenzyme A transferase MdcG. Site-directed mutagenesis of D134 and/or D136 of MdcG to alanine abolishes the transfer of the prosthetic group to apo acyl carrier protein [Hoenke 2000]
Inhibitors (-) in Klebsiella pneumoniae: dithioerythritol (formation of a catalytically inactive SH-enzyme from the catalytically active acetyl-S-enzyme) [Schmid 1996]; hydroxylamine (formation of a catalytically inactive SH-enzyme from the catalytically active acetyl-S-enzyme) [Schmid 1996]
Subunits in Klebsiella pneumoniae: subunit acyl carrier protein contains a 2'-(5''-phosphoribosyl)-3'-dephospho-CoA prosthetic group attached via a phosphodiester to residue S25. Formation of this phosphodiester bond is catalyzed by a phosphoribosyl-dephospho-coenzyme A transferase MdcG. Site-directed mutagenesis of D134 and/or D136 of MdcG to alanine abolishes the transfer of the prosthetic group to apo acyl carrier protein [Hoenke 2000]; presence of two forms of the enzyme: a catalytically inactive SH-enzyme and the catalytically active acetyl-S-enzyme which is formed by post-translational acetylation of the SH-enzyme with ATP, acetate and a specific ligase. the delta subunit is the acyl carrier protein of the enzyme complex [Schmid 1996]; tetramer (1 * 65000, alpha subunit, 1* 34000, beta-subunit, 1 * 30000, gamma subunit, 1 * 12000, delta subunit, SDS-PAGE) [Schmid 1996]; enzyme is encoded by a gene cluster consisting of the eight consecutive genes mdcABCDEFCH and the divergently oriented mdcR gene. The mdcA, C, D and E genes encode subunits alpha, beta, gamma and delta of malonate decarboxylase. MdcA represents the ACP-transferase and that MdcD and E together probably function as malonyl-S-acyl carrier protein decarboxylase. MdcC is the (apo) acyl carrier protein subunit. MdcB and MdcG are involved in the synthesis and attachment of the prosthetic group. MdcH is probably involved in the initial activation of the enzyme by malonylation. MdcF is a membrane protein that could function as a malonate carrier [Hoenke 1997]
Molecular weight in Klebsiella pneumoniae: 12000 Da (1 * 65000, alpha subunit, 1* 34000, beta-subunit, 1 * 30000, gamma subunit, 1 * 12000, delta subunit, SDS-PAGE) [Schmid 1996]; 30000 Da (1 * 65000, alpha subunit, 1* 34000, beta-subunit, 1 * 30000, gamma subunit, 1 * 12000, delta subunit, SDS-PAGE) [Schmid 1996]; 65000 Da (1 * 65000, alpha subunit, 1* 34000, beta-subunit, 1 * 30000, gamma subunit, 1 * 12000, delta subunit, SDS-PAGE) [Schmid 1996]; 142000 Da (gel filtration) [Schmid 1996]
Cloning in Klebsiella pneumoniae: expression in Escherichia coli [Hoenke 1997]
Renaturation in Klebsiella pneumoniae: reacylation of the catalytically inactive SH-enzyme to form the catalytically active acetyl-S-enzyme can be achieved with acetic anhydride or more efficiently with malonyl-CoA [Schmid 1996]

Protein in Pseudomonas aeruginosa: mdcD (Q9I6S7), mdcE (Q9I6S6), mdcA (Q9I6T0) (mdcD (Q9I6S7), mdcE (Q9I6S6): beta subunit MdcD and gamma subunit MdcE; mdcA (Q9I6T0), mdcE (Q9I6S6): Q9I6T0 i.e. subunit MdcA, Q9I6S6 i.e. subunit MdcE) [Maderbocus 2017]
Natural substrates and products in Pseudomonas aeruginosa: malonate + H+ -> acetate + CO2 [Maderbocus 2017]
Activators (+) in Pseudomonas aeruginosa: the enzyme is independent from biotin [Maderbocus 2017]
Localisation in Pseudomonas aeruginosa: membrane [Maderbocus 2017]
Variants in Pseudomonas aeruginosa: Q100E (the mutant of subunit MdcE has a roughly 10fold lower catalytic activity compared to the wild type enzyme) [Maderbocus 2017]; Q100E/Y102F (inactive) [Maderbocus 2017]; S142A (the mutant of subunit MdcE has a roughly 10fold lower catalytic activity compared to the wild type enzyme) [Maderbocus 2017]; Y102F (the mutant of subunit MdcE has about wild type catalytic activity) [Maderbocus 2017]
Subunits in Pseudomonas aeruginosa: heterotetramer (x-ray crystallography) [Maderbocus 2017]
Molecular weight in Pseudomonas aeruginosa: 140000 Da (gel filtration) [Maderbocus 2017]
Crystal structure in Pseudomonas aeruginosa: MdcD-MdcE subunits, sitting drop vapor diffusion method, using 0.1 M Bis-Tris (pH 5.8), 18% (w/v) PEG 3350, and 0.2 M ammonium acetate. Holoenzyme in complex with CoA and malonate, sitting drop vapor diffusion method, using 20% (w/v) PEG 3350 and 8% (w/v) tacsimate [Maderbocus 2017]; the holoenzyme contains four subunits, having an acyl-carrier protein (MdcC subunit) with a distinct prosthetic group, as well as decarboxylase (MdcD-MdcE) and acyl-carrier protein transferase (MdcA) catalytic activities. Structure of the MdcD-MdcE complex at 1.86 A resolution, and overall strcuture of the heterotetramer at 2.2 A resolution [Maderbocus 2017]
Cloning in Pseudomonas aeruginosa: expressed in Escherichia coli BL21Star (DE3), BL21 Rosetta, and B834 (DE3) cells [Maderbocus 2017]
Purification in Pseudomonas aeruginosa: nickel bead column chromatography and Sephacryl S-300 gel filtration [Maderbocus 2017]
Names used in Pseudomonas aeruginosa: biotin-independent malonate decarboxylase (the holoenzyme contains four subunits having an acyl-carrier protein (MdcC subunit) with a distinct prosthetic group, as well as decarboxylase (MdcD-MdcE) and acyl-carrier protein transferase (MdcA) catalytic activities) [Maderbocus 2017]; MdcACDE [Maderbocus 2017]

Substrates and products in Acinetobacter calcoaceticus MdcH: malonate + H+ -> acetate + CO2 [Koo 1999]

Protein in Pseudomonas aeruginosa DSM 22644: mdcA (Q9I6T0), mdcE (Q9I6S6) (Q9I6T0 i.e. subunit MdcA, Q9I6S6 i.e. subunit MdcE) [Maderbocus 2017]

References:
[Handa 1999] Handa, S.; Koo, J.H.; Kim, Y.S.; Floss, H.G. Stereochemical course of biotin-independent malonate decarboxylase catalysis (1999), Arch. Biochem. Biophys., 370, 93-96.
[Hoenke 2000] Hoenke, S.; Schmid, M.; Dimroth, P. Identification of the active site of phosphoribosyl-dephospho-coenzyme A transferase and relationship of the enzyme to an ancient class of nucleotidyltransferases (2000), Biochemistry, 39, 13233-13240.
[Koo 1997] Koo, J.H.; Jung, S.B.; Byun, H.S.; Kim, Y.S. Cloning and sequencing of genes encoding malonate decarboxylase in Acinetobacter calcoaceticus (1997), Biochim. Biophys. Acta, 1354, 49-54.
[Schmid 1996] Schmid, M.; Berg, M.; Hilbi, H.; Dimroth, P. Malonate decarboxylase of Klebsiella pneumoniae catalyses the turnover of acetyl and malonyl thioester residues on a coenzyme-A-like prosthetic group (1996), Eur. J. Biochem., 237, 221-228.
[Hoenke 1997] Hoenke, S.; Schmid, M.; Dimroth, P. Sequence of a gene cluster from Klebsiella pneumoniae encoding malonate decarboxylase and expression of the enzyme in Escherichia coli (1997), Eur. J. Biochem., 246, 530-538.
[Koo 1999] Koo, J.H.; Kim, Y.S. Functional evaluation of the genes involved in malonate decarboxylation by Acinetobacter calcoaceticus (1999), Eur. J. Biochem., 266, 683-690.
[Byun 1997] Byun, H.S.; Kim, Y.S. Subunit organization of bacterial malonate decarboxylases: The smallest delta subunit as an acyl-carrier protein (1997), J. Biochem. Mol. Biol., 30, 132-137.
[Kim 1994] Kim, Y.S.; Byun, H.S. Purification and properties of a novel type of malonate decarboxylase from Acinetobacter calcoaceticus (1994), J. Biol. Chem., 269, 29636-29641.
[Maderbocus 2017] Maderbocus, R.; Fields, B.L.; Hamilton, K.; Luo, S.; Tran, T.H.; Dietrich, L.E.P.; Tong, L. Crystal structure of a Pseudomonas malonate decarboxylase holoenzyme hetero-tetramer (2017), Nat. Commun., 8, 160 .